# NDUFA8
Organism: Homo sapiens

Complexes listed under this subunit:
- Respiratory chain complex I (gamma subunit) mitochondrial: NDUFA1, NDUFC1, NDUFS5, NDUFA3, NDUFA10, MT-ND1, MT-ND2, MT-ND3, MT-ND4L, MT-ND6, NDUFA8, NDUFA6, NDUFA9 [CORUM, Compleat; PMID 15317750]